Negative (blue) or positive (pink) regulation of TET2 in the inflammatory immune responses and related diseases
The function and regulation of TET2 in innate immunity and inflammation. Boyi Cong, et al. Protein Cell. 2021 Mar;12(3):165-173. PMC7895883, F1

Negative (blue) or positive (pink) regulation of TET2 in the inflammatory immune responses and related diseases. During the onset of innate immune response, CXXC5 recruits TET2 to maintain low 5mC level of CpG islands of Irf7 gene, which promotes IRF7 expression to activate type I IFN production for initiating anti-viral immune response. Besides, TET2 binds to the mRNA 3′-UTR of Socs3 and inhibits its 5mC level, which promotes the degradation of Socs3 mRNA through ADAR1 and thereby facilitates infection-induced myelopoiesis. As to the resolution phase of inflammation, TET2, whose expression is promoted via IL-1R-MyD88 pathway, downregulates the expression of inflammatory cytokines IL-6 and IL-1β through recruiting HDACs for histone deacetylation in innate myeloid cells and macrophages respectively. Loss of TET2 in tumor-associated macrophages results in increased expression of inflammatory cytokines as well as decreased expression of ARG1. In addition, TET2 regulates the differentiation of regulatory T cells (Treg) and smooth muscle cells (SMC), thus acting as the repressor of type I diabetes and atherosclerosis

Automatic matches of the figure's words to Homo sapiens gene names (unchecked): TET2, SOCS3, ARG1, IRF7, PDC, CXXC5, POLL, POLI, LPL, CD4, FOXP3
